Possible Homo sapiens genes, matched automatically to the figure's text: DAXX, TRADD, SRC, TRAF2, MDM2, IRS1, ELK1, EGFR, INSR, GRB2, PDK1, CEBPB

Caption: Signaling networks activated during primary KSHV infection as analyzed by Kinex antibody array and IPA. (A to C) Signaling networks activated during primary KSHV infection. Serum-starved HUVEC were mock infected or infected with KSHV for 5, 10, and 15 min. Cell lysates were collected, pooled, and analyzed with a Kinex antibody microarray. The antibody array data shown in , as well as kinases or signaling molecules that were previously reported to be activated during primary KSHV infection, were used as inputs and analyzed by IPA. The top enriched networks and their associated pathways were the integrin/MAPK network (A), the insulin/EGFR network (B), and the JAK/STAT network (C). Kinases or signaling molecules whose phosphorylation levels were increased by KSHV infection are shown in red, while those with a decreased phosphorylation status are shown in green, with the color intensities correlating with the levels of changes. The kinases or signaling molecules that were previously reported to be activated by KSHV infection are shown in gray, while those that were not known to be regulated by KSHV during primary infection are shown in white. ECM, extracellular matrix.
Paper: Screening of the Human Kinome Identifies MSK1/2-CREB1 as an Essential Pathway Mediating Kaposi's Sarcoma-Associated Herpesvirus Lytic Replication during Primary Infection. Fan Cheng, et al. J Virol. 2015 Sep 15;89(18):9262-9280. PMC4542378, FIG 1
Pathway figure: Signaling networks activated during primary KSHV infection as analyzed by Kinex antibody array and IPA
